Samd9l (MGI:MGI:1343184)
GO-CAM causal activity model. Organism: Mus musculus.

Annotated activities:
- Samd9l acts causally upstream of or within common myeloid progenitor cell proliferation [mutant phenotype: PMID 24029230]
- Samd9l acts causally upstream of or within stem cell division [mutant phenotype: PMID 24029230]
- Samd9l acts causally upstream of or within spleen development [mutant phenotype: PMID 24029230]
- Samd9l acts causally upstream of or within regulation of protein catabolic process [mutant phenotype: PMID 24029230]
- Samd9l acts causally upstream of or within hematopoietic progenitor cell differentiation [mutant phenotype: PMID 24029230]
- Samd9l acts causally upstream of or within endosomal vesicle fusion [mutant phenotype: PMID 24029230]
Other statements:
- Samd9l (located in early endosome) [direct assay: PMID 24029230]